MNXR195517: Sodium:potassium antiporter (periplasm to cytosol)

Reaction: Na(+) (MNXM27) [side 1] + K(+) (MNXM95) [side 2] = Na(+) (MNXM27) [side 2] + K(+) (MNXM95) [side 1]
Mass and charge balanced. Transport between compartments.

The same reaction in each source database:
- BiGG NAKtr: Sodium [cytosol] + Potassium [extracellular] = Potassium [cytosol] + Sodium [extracellular]
- BiGG Nat_Kpp (Sodium:potassium antiporter (periplasm to cytosol)): Potassium [cytosol] + Sodium [periplasm] = Sodium [cytosol] + Potassium [periplasm]
- ModelSEED rxn10820 (TRANS-RXN-188.ce; potassium sodium antiporter): K+ [inside] + Na+ [outside] = K+ [outside] + Na+ [inside]
